MNXR165752: reaction in the MetaNetX namespace

Reaction: N(6)-(D-fructosyl)-L-lysyl-[protein] + H2O = L-lysyl-[protein] + aldehydo-D-glucose
Not balanced or not checked.
Compounds:
- N(6)-(D-fructosyl)-L-lysyl-[protein] (MNXM1091083; rheaG:15451)
- H2O (WATER; mnx:WATER), H2O, charge 0, SMILES [H]O[H]
- L-lysyl-[protein] (MNXM1091310; rheaG:9752)
- aldehydo-D-glucose (MNXM1364062; chebi:42758), C6H12O6, charge 0, SMILES O=C[C@H](O)[C@@H](O)[C@H](O)[C@H](O)CO

The same reaction in each source database:
- Rhea 15665: aldehydo-D-glucose + L-lysyl-[protein] = N(6)-(D-fructosyl)-L-lysyl-[protein] + H2O
